2,3-Diphosphoglycerate
Homo sapiens, Comparative Toxicogenomics Database, MeSH D019794

2,3-Diphosphoglycerate results in decreased activity of protein:
- BGLAP, PLD1 (PMID 16857255)

Interactions in context:
- 2,3-Diphosphoglycerate inhibits the reaction [ARF6 protein affects the reaction [N-Formylmethionine Leucyl-Phenylalanine results in increased abundance of Superoxides]] (PMID 10931844)
- 2,3-Diphosphoglycerate inhibits the reaction [ARF6 protein mutant form promotes the reaction [N-Formylmethionine Leucyl-Phenylalanine results in increased abundance of Superoxides]] (PMID 10931844)
- 2,3-Diphosphoglycerate inhibits the reaction [Tretinoin results in increased activity of STS protein] (PMID 16178010)
